Glod4 (MGI:MGI:1914451)
Organism: Mus musculus
Type: Gene Ontology causal activity model

Other statements:
- Glod4 (located in mitochondrion) [high throughput direct assay: PMID 18614015]